Relations of Homo sapiens KRTCAP2 in Comparative Toxicogenomics Database, through Pathway Commons
Gene-to-gene relations here were derived automatically, often by joining two papers through a shared chemical. They need not mean that one gene acts on the other.

KRTCAP2 has its expression controlled by INS [PMID 28628672].
KRTCAP2 is affected by (+)-catechin [PMID 24763279]; 2,3,7,8-tetrachlorodibenzodioxine [PMID 15328365, 19684285, 33387578]; 3-isobutyl-1-methyl-7H-xanthine [PMID 28628672]; 4,4'-sulfonyldiphenol [PMID 28628672]; CGP 52608 [PMID 28238834]; FR900359 [PMID 37730182]; bisphenol A [PMID 30903817]; butan-1-ol [PMID 29432896]; chloropicrin [PMID 26352163]; cisplatin [PMID 27594783]; cycloheximide [PMID 19684285]; cyclosporin A [PMID 20106945, 25562108, 27989131]; dexamethasone [PMID 28628672]; diuron [PMID 35967413]; indometacin [PMID 28628672]; isobutanol [PMID 29432896]; ivermectin [PMID 32959892]; sunitinib [PMID 31533062]; thapsigargin [PMID 22378314, 29453283]; tunicamycin [PMID 22378314, 29453283]; valproic acid [PMID 23179753, 27188386, 29154799].
KRTCAP2 is in a complex with RORA.